# BDP_1267 - Bifidobacteriaceae

Organism: Bifidobacteriaceae
Source: RegPrecise 3
Regulator type: Transcription factor
Genomes: Bifidobacterium dentium Bd1 (5 genes); Bifidobacterium breve DSM 20213 (5 genes)
Most common sites: TAATTAGAACGTTCTAATTT, AAATTAGAACGTTCTAATTA, TCATTAGAACGTTCAAATAA, TTATTTGAACGTTCTAATGA

Regulated gene orthologs, most conserved first:
- BDP_1267 (Transcriptional regulator, LacI family): 2 of 2 genomes (BDP_1267, BIFBRE_00098)
- BDP_1268 (Putative carbohydrate ABC transporter, solute-binding protein): 2 of 2 genomes (BDP_1268, BIFBRE_00099)
- BDP_1269 (Putative carbohydrate ABC transporter, permease protein 2): 2 of 2 genomes (BDP_1269, BIFBRE_00100)
- BDP_1270 (Putative carbohydrate ABC transporter, permease protein): 2 of 2 genomes (BDP_1270, BIFBRE_00101)
- BDP_1271 (Putative amylo-alpha-1,6-glucosidase): 2 of 2 genomes (BDP_1271, BIFBRE_00102)

Biological process: Carbohydrate metabolism
Regulator family: LacI
